Organism: Homo sapiens
Location: Cytoplasm; perinuclear region; Golgi apparatus; Golgi stack
General function: Involved in signal transduction
Specific function: May act as effector for Golgi-bound HRAS and other Ras- like proteins. May promote HRAS-mediated transformation
Domains: RA (PF00788), DIL (PF01843)

## Associated metabolites
Guanosine triphosphate

## Gene Ontology
Process: signal transduction; regulation of cellular process; regulation of biological process; biological regulation

## References
PMID 15489334, PMID 15031288

Protein: Ras-interacting protein 1 (gene RASIP1, UniProt Q5U651, HMDBP08517, locus 19q13.33); also called Rain